Recurrent respiratory infections and failure to thrive with or without diarrhea
KEGG disease H02757
Category: Respiratory system disease

Recurrent respiratory infections and failure to thrive with or without diarrhea (RIFTD) is a rare genetic disorder characterized by recurrent lower respiratory infections, chronic diarrhoea, and failure to thrive. The phenotype clinically resembles cystic fibrosis. It has been reported that mutations in AGR2 cause this disease. AGR2 encodes a soluble protein-disulfide isomerase involved in ER protein folding and quality control.

[Genes]
- AGR2 (anterior gradient 2, protein disulphide isomerase family member)

[Classification]
- Human diseases in ICD-11 classification > 12 Diseases of the respiratory system > Certain lower respiratory tract diseases > CA2Y  Other specified lower respiratory tract disease

[Cross-references]
- ICD-11: CA2Y
- OMIM: 620233

[References]
- Bertoli-Avella A et al. A disorder clinically resembling cystic fibrosis caused by biallelic variants in the AGR2 gene. J Med Genet 59:993-1001 (2022) doi:10.1136/jmedgenet-2021-108150
- Park SW et al. The protein disulfide isomerase AGR2 is essential for production of intestinal mucus. Proc Natl Acad Sci U S A 106:6950-5 (2009) doi:10.1073/pnas.0808722106
